A mathematical model

Component concentrations
  values: HCO3_int = 26 mM, HCO3_ext = 26 mM, Cl_int = 1 mM, Cl_ext = 114 mM
  d(HCO3_int)/dtime = 0
  d(HCO3_ext)/dtime = 0
  d(Cl_int)/dtime = 1
  d(Cl_ext)/dtime = 0

This is Weinstein_2000_AE1 (CellML model).

Publication: PMID 10894785

This is the CellML description of the Weinstein 2000 quantitative model of AE1 (Cl/HCO3 exchanger)
renal ion transport kidney medullary collecting duct